5-methoxy-1,2-dimethyl-3-((4-nitrophenoxy)methyl)indole-4,7-dione
Mus musculus, Comparative Toxicogenomics Database, MeSH C444919

Effects on cell and tissue processes:
- 5-methoxy-1,2-dimethyl-3-((4-nitrophenoxy)methyl)indole-4,7-dione inhibits the reaction [beta-lapachone affects cell redox homeostasis], in Skin, Cell Line, Tumor (PMID 25448047)
